Curated chemical-gene interactions, Comparative Toxicogenomics Database
Organism: Bos taurus

The compound analog binds to protein:
- RNASE1 (PMID 23384038)

Compound: phenylarsonous acid (MeSH C046652)
